MNXR206185: reaction in the MetaNetX namespace

Reaction: PMF (MNXM01) [side 1] + Olsalazine (MNXM1368476) [side 1] = PMF (MNXM01) [side 2] + Olsalazine (MNXM1368476) [side 2]
Mass and charge balanced. Transport between compartments.
Compounds:
- PMF (MNXM01; mnx:PMF), H, charge 1, SMILES [H+]
- Olsalazine (MNXM1368476; keggC:C07323), C14H10N2O6, charge 0, SMILES O=C(O)C1=C(O)C=CC(/N=N/C2=CC(C(=O)O)=C(O)C=C2)=C1

The same reaction in each source database:
- VMH OLSAt2r: h [extracellular] + Olsalazine [extracellular] => h [cytosol] + Olsalazine [cytosol]
- VMH OLSAt2rpp: h [periplasm] + Olsalazine [periplasm] => h [cytosol] + Olsalazine [cytosol]
